Receptor: CXCL2
Organism: Homo sapiens
Protein name: C-X-C motif chemokine 2

Ligands in cell-cell communication lists:
CXCR2 (C-X-C chemokine receptor type 2): listed by HPMR (via LIANA); most lists have ligand and receptor the other way round